Regulon: BirA regulon
Organism: Leuconostoc mesenteroides subsp. mesenteroides ATCC 8293
Source: RegPrecise 3
Regulator type: Transcription factor
Regulation mode: repressor
Size: 4 genes in 2 operons
Method: comparative genomics reconstruction; positions are relative to the first gene's start codon
Biological process: Biotin biosynthesis
Effector: Biotin
Regulator family: BirA
Regulator locus tag: LEUM_0301, LEUM_0518
Regulog: BirA - Lactobacillaceae

Regulated operons:
Operon bioY-yemC-birA
  Site: TTAGTAAAC-(16)-GTTTACTAA at -45 (score 8.4)
  bioY (LEUM_0516): Substrate-specific component BioY of biotin ECF transporter
  yemC (LEUM_0517): Zinc finger protein
  birA (LEUM_0518): Biotin biosynthesis repressor; Biotin-protein ligase (EC 6.3.4.15)
Operon bioY
  Site: TTTGTTAAC-(16)-GGTAACATA at -124 (score 7.6)
  bioY (LEUM_0302): Substrate-specific component BioY of biotin ECF transporter
